A pathway in Bos taurus.

Interactions (the order is not curated; it follows the arrows of the diagram):
1. NOG inhibits BMP4
2. LEFTY1 inhibits NODAL
3. ES/IPS cells is converted to Retinal pigment epithelium
4. ES/IPS cells is converted to Neural progenitors
5. vesicle binds vesicle
6. ALK inhibits INHBA
7. DKK1 inhibits WNT1
8. PA6/ MS-5 coculture is converted to Neuroectoderm
9. ES/IPS cells is converted to Keratinocytes
10. ES/IPS cells is converted to Ectoderm
11. A-83-01 inhibits TGFB1
12. SB431542 inhibits NODAL
13. DAPT inhibits NOTCH1
14. Cyclopamine inhibits SHH
15. WNT1 inhibits VEGFA
16. IL6:IL6R complex is converted to FP6
17. SB431542 inhibits TGFB1

Also drawn, without a connecting line: (FGF2, SHH, PDGFA); Retinoic acid; Vitamin A; Taurine; CNTF; EGF; INHBA; FGF2; SHH; IGF-I (IGF1); FGF8; FGF1; Naltrexone; Niacinamide; BMP4; INS; Selenium; VEGFA; NT5E; TF; CXCR2 (CXCR1); KIT; PDGFB; Dexamethasone; Ascorbic acid; FGF10; NTF4; Beta-Glycerophosphoric acid; KITLG; HGF; FST; GDF5; TPO; IL11; FGF4; FLT3LG; TGFB3; IL6; EPO; CSF1; IL3; WNT5A; WNT2; WNT7B; WNT2B; CSF1R; TNFSF11

Genes and proteins (48): NT5E, INHBA, FGF2, CXCR1, SHH, BMP4, TGFB1, NOG, KIT, EGF, VEGFA, FGF4, IGF1, HGF, NOTCH1, WNT3A, NODAL, FGF10, KITLG, TPO, FLT3LG, CSF1, IL6, IL3, EPO, PDGFB, IL11, DKK1, WNT1, TGFB3, NTF4, FST, GDF5, INS, TF, CSF1R, TNFSF11, WNT2B, WNT5A, WNT7B, WNT2, IL6R, FGF8, ALK, LEFTY1, CNTF, PDGFA, FGF1

Metabolites: Ascorbic acid (HMDB0000044), A-83-01 (PubChem-compound 16218924), Selenium (HMDB0001349), Retinoic acid (HMDB0001852), Niacinamide (HMDB0001406), SB431542 (PubChem-compound 4521392), Cyclopamine (PubChem-compound 442972), DAPT (PubChem-compound 5311272), Beta-Glycerophosphoric acid (HMDB0002520), Dexamethasone (HMDB0015364), Taurine (HMDB0000251), Vitamin A (HMDB0000305), Naltrexone (HMDB0014842)

This is the pathway: Differentiation pathway
Organism: Bos taurus. WikiPathways WP3223.
This pathway was inferred from Homo sapiens pathway WP2848 with a 85.0% conversion rate.
Classified as: regulatory pathway; spinal cord disease; post-traumatic stress disorder; stem cell; astrocyte of the spinal cord

This pathway provides an overview of the directed differentiation molecules used to induce early and derivative cell lineages from human pluripotent stem cells. The initial version of this pathway is a direct adaptation of the SnapShot "Directed Differentiation of Pluripotent Stem Cells" pathway authored by Luis A. Williams, Brandi N. Davis-Dusenbery, and Kevin C. Eggan, HHMI, Harvard University, Cell 149, May 25, 2012 Elsevier Inc. DOI 10.1016/j.cell.2012.05.015. http://download.cell.com/pdf/PIIS0092867412005946.pdf. This adaptation was generated by Meenakshi Venkatasubramanian and Krithika Ramasamy Subramanian at Cincinnati Children's Hospital in the laboratory of Nathan Salomonis.

Diagram labels: Ectodermal; Epidermis; Utricle stroma culture; Sort P75+, HNK1; culture on artificial matrix; Adherent culture; Neural crest stem cells; Label; DA neurons; GABA neurons; Spinal motor neurons; KSR or adherant culture; Optic cup; 3D matrigel culture; Nueral retina(NR) Retinal Pigment epithelium (RPE); Cortical layers; SFEBq culture; Endodermal; Mesodermal; Sort; Mesenchymal stem/precursor cells; Serum; Definitive endoderm; Multipotent endodermal progenitor cells; OP-9 coculture; Semisolid culture; Mesenchymo- angioblast; Chondrogenic cells; Osteogenic cells; Skeletal myoblasts; Pancreatic progenitors; Hematopoietic; Hemangioblast; Monocyte/ macrophage progenitor; Smooth muscle cells; OP-9 or MS-5 coculture; Multipotent Lung Progenitors; Lymphoid progenitors; Cardiomyocytes; Osteoclasts; Erythropoietic cells; Endothelial cells
Literature for components:
- WNT2B: PMID 21771809
- IGF-I (IGF1): PMID 23045704
References:
- Menet V et al. . PMID 12861073
- Pineau I et al. (2010) Astrocytes initiate inflammation in the injured mouse spinal cord by promoting the entry of neutrophils and inflammatory monocytes in an IL-1 receptor/MyD88-dependent fashion. Brain Behav Immun. PMID 19932745
- Dekaban GA et al. (2009) Pathogenic antibodies are active participants in spinal cord injury. J Clin Invest. PMID 19770517
- McKillop WM et al. . PMID 23027386
- Resnick DK et al. (1998) Role of cyclooxygenase 2 in acute spinal cord injury. J Neurotrauma. PMID 9872457
- Tohda C et al. (2011) Current and future therapeutic strategies for functional repair of spinal cord injury. Pharmacol Ther. PMID 21640756
- Saganovأ، K et al. . PMID 19350383
- Fabes J et al. . PMID 16623828
- Tian DS et al. . PMID 17482149
- DAGCI T et al. (2009) Alterations in the expression of the apurinic/apyrimidinic endonuclease-1/redox factor-1 (APE/ref-1) and DNA damage in the caudal region of acute and chronic spinal cord injured rats treated by embryonic neural stem cells. Physiol Res. PMID 18637713
- Wu J et al. (2011) Cell cycle activation and spinal cord injury. Neurotherapeutics. PMID 21373950
- Eng LF et al. (2000) Glial fibrillary acidic protein: GFAP-thirty-one years (1969-2000). Neurochem Res. PMID 11059815
- Genovese T et al. (2008) TNF-alpha blockage in a mouse model of SCI: evidence for improved outcome. Shock. PMID 17621255
- Saganovأ، K et al. . PMID 22771695
- Pajoohesh-Ganji A et al. (2012) Characterization of inflammatory gene expression and galectin-3 function after spinal cord injury in mice. Brain Res. PMID 22884909
- Farooque M et al. (1999) Improved recovery after spinal cord trauma in ICAM-1 and P-selectin knockout mice. Neuroreport. PMID 10094148
- Zhang S et al. (2013) FOXO3a/p27kip1 expression and essential role after acute spinal cord injury in adult rat. J Cell Biochem. PMID 22930444
- Chou ST et al. (2012) Trisomy 21-associated defects in human primitive hematopoiesis revealed through induced pluripotent stem cells. Proc Natl Acad Sci U S A. PMID 23045704
- Woods AS et al. (2006) Decoy peptides that bind dynorphin noncovalently prevent NMDA receptor-mediated neurotoxicity. J Proteome Res. PMID 16602711
- Schwab JM et al. (2001) AIF-1 expression defines a proliferating and alert microglial/macrophage phenotype following spinal cord injury in rats. J Neuroimmunol. PMID 11585624
- Lأ³pez-Vales R et al. (2011) Phospholipase A2 superfamily members play divergent roles after spinal cord injury. FASEB J. PMID 21868473
- Terayama R et al. (2007) Neuropsin promotes oligodendrocyte death, demyelination and axonal degeneration after spinal cord injury. Neuroscience. PMID 17629414
- Di Giovanni S et al. . PMID 12666113
- Cafferty WB et al. . PMID 20484625
- . PMID 19061375
- Poulain M et al. (2011) Interplay between Wnt2 and Wnt2bb controls multiple steps of early foregut-derived organ development. Development. PMID 21771809
- Wang YF et al. (2011) 2-Methoxyestradiol inhibits the up-regulation of AQP4 and AQP1 expression after spinal cord injury. Brain Res. PMID 21092735
- Sharma HS . PMID 21161717
- Lee SM et al. (2011) Prevention of both neutrophil and monocyte recruitment promotes recovery after spinal cord injury. J Neurotrauma. PMID 21657851
- Saiwai H et al. (2010) The LTB4-BLT1 axis mediates neutrophil infiltration and secondary injury in experimental spinal cord injury. Am J Pathol. PMID 20304963
- Puschmann TB et al. . PMID 20202079
- Shim SO et al. (2012) PlexinA2 limits recovery from corticospinal axotomy by mediating oligodendrocyte-derived Sema6A growth inhibition. Mol Cell Neurosci. PMID 22564823
- Huang C et al. (2012) Critical role of connexin 43 in secondary expansion of traumatic spinal cord injury. J Neurosci. PMID 22399755
- Lavezzi AM et al. (2009) Sudden Infant Death Syndrome and Sudden Intrauterine Unexplained Death: Correlation Between Hypoplasia of Raphأƒآ¢أ‚آˆأ‚آڑأƒآکأ‚آ¬أƒآ¯أ‚آ؟أ‚آ½أƒآژأ‚آ©أƒآ¢أ‚آˆأ‚آڑأƒآکأ‚آ¬أƒآ¯أ‚آ؟أ‚آ½أƒآژأ‚آ©أƒآژأ‚آ© Nuclei and Serotonin Transporter Gene Promoter Polymorphism. Pediatr Res. PMID 19342987
- . PMID 16498630
- Chalimoniuk M et al. (2006) Macrophage migration inhibitory factor induces cell death and decreases neuronal nitric oxide expression in spinal cord neurons. Neuroscience. PMID 16504406
- David S et al. (2011) Repertoire of microglial and macrophage responses after spinal cord injury. Nat Rev Neurosci. PMID 21673720
- Hashimoto M et al. (2005) Stimulation of production of glial cell line-derived neurotrophic factor and nitric oxide by lipopolysaccharide with different dose-responsiveness in cultured rat macrophages. Biomed Res. PMID 16295699
- . PMID 21161717
- Erschbamer M et al. (2007) Inhibiting epidermal growth factor receptor improves structural, locomotor, sensory, and bladder recovery from experimental spinal cord injury. J Neurosci. PMID 17567803
- Floriddia EM et al. . PMID 23035104
- Tonai T et al. (2001) A neutrophil elastase inhibitor (ONO-5046) reduces neurologic damage after spinal cord injury in rats. J Neurochem. PMID 11553680
- Yu CG et al. . PMID 20067580
- Kitayama M et al. (2011) Activated microglia inhibit axonal growth through RGMa. PLoS One. PMID 21957482
- . PMID 19770513
- Saadoun S et al. . PMID 18267965
- Lee JK et al. . PMID 20547125
- Chu GK et al. (2007) The p75 neurotrophin receptor is essential for neuronal cell survival and improvement of functional recovery after spinal cord injury. Neuroscience. PMID 17706365
- Im YB et al. . PMID 23152062
- Fernأ،ndez-Martos CM et al. (2012) Acute leptin treatment enhances functional recovery after spinal cord injury. PLoS One. PMID 22536415
- Liu NK et al. (2007) Annexin A1 reduces inflammatory reaction and tissue damage through inhibition of phospholipase A2 activation in adult rats following spinal cord injury. J Neuropathol Exp Neurol. PMID 17917587
- Adjan VV et al. (2007) Caspase-3 activity is reduced after spinal cord injury in mice lacking dynorphin: differential effects on glia and neurons. Neuroscience. PMID 17698296
- Myers SA et al. (2011) CD47 knockout mice exhibit improved recovery from spinal cord injury. Neurobiol Dis. PMID 21168495
- Jain A et al. (2011) Sustained delivery of activated Rho GTPases and BDNF promotes axon growth in CSPG-rich regions following spinal cord injury. PLoS One. PMID 21283639